Relations of Homo sapiens RPS10P9 in Comparative Toxicogenomics Database, through Pathway Commons

RPS10P9 is affected by chloropicrin [PMID 26352163]; temozolomide [PMID 31758290].